Organism: Homo sapiens
Location: Nucleus; Cytoplasm
General function: Involved in binding
Specific function: Functions in nuclear protein import as nuclear transport receptor. Serves as receptor for nuclear localization signals (NLS) in cargo substrates. Is thought to mediate docking of the importin/substrate complex to the nuclear pore complex (NPC) through binding to nucleoporin and the complex is subsequently translocated through the pore by an energy requiring, Ran- dependent mechanism. At the nucleoplasmic side of the NPC, Ran binds to the importin, the importin/substrate complex dissociates and importin is re-exported from the nucleus to the cytoplasm where GTP hydrolysis releases Ran. The directionality of nuclear import is thought to be conferred by an asymmetric distribution of the GTP- and GDP-bound forms of Ran between the cytoplasm and nucleus. Involved in nuclear import of M9- containing proteins. In vitro, binds directly to the M9 region of the heterogeneous nuclear ribonucleoproteins (hnRNP), A1 and A2 and mediates their nuclear import. Appears also to be involved in hnRNP A1/A2 nuclear export. Mediates the nuclear import of ribosomal proteins RPL23A, RPS7 and RPL5. Binds to a beta-like import receptor binding (BIB) domain of RPL23A. In vitro, mediates nuclear import of H2A, H2B, H3 and H4 histones, and SRP19. In case of HIV-1 infection, binds and mediates the nuclear import of HIV-1 Rev
Domains: HEAT (PF02985), IBN_N (PF03810)

## Associated metabolites
Guanosine triphosphate

## Gene Ontology
Function: protein transporter activity; substrate-specific transporter activity; transporter activity; binding
Process: intracellular protein transport; protein transport; transport; establishment of localization

## References
PMID 14702039, PMID 15489334, PMID 18691976, PMID 19413330, PMID 15372022, PMID 10353245, PMID 9687515, PMID 16704975, PMID 11682607, PMID 8808633, PMID 9144189, PMID 8986607, PMID 9524220

Protein: Transportin-1 (gene TNPO1, UniProt Q92973, HMDBP08610, locus 5q13.2); also called Importin beta-2, Karyopherin beta-2, M9 region interaction protein, MIP